Reaction: 2-oxoglutarate + 1-amino-2-phosphorylethylphosphonate = L-glutamate + 1-oxo-2-phosphorylethylphosphonate
Mass and charge balanced.
Compounds:
- 2-oxoglutarate (MNXM1368744; chebi:16810), C5H4O5, charge -2, SMILES O=C([O-])CCC(=O)C(=O)[O-]
- 1-amino-2-phosphorylethylphosphonate (MNXM9601; metacycM:CPD-12971), C2H6NO7P2, charge -3, SMILES [NH3+]C(COP(=O)([O-])[O-])P(=O)([O-])[O-]
- L-glutamate (MNXM741173; chebi:29985), C5H8NO4, charge -1, SMILES [NH3+][C@@H](CCC(=O)[O-])C(=O)[O-]
- 1-oxo-2-phosphorylethylphosphonate (MNXM9640; metacycM:CPD-12970), C2H2O8P2, charge -4, SMILES O=C(COP(=O)([O-])[O-])P(=O)([O-])[O-]

The same reaction in each source database:
- MetaCyc: 1-amino-2-phosphorylethylphosphonate + 2-oxoglutarate <=> 1-oxo-2-phosphorylethylphosphonate + L-glutamate
- ModelSEED: 2-Oxoglutarate + 1-amino-2-phosphorylethylphosphonate = L-Glutamate + 1-keto-2-phosphorylethylphosphonate

Names: 1-oxo-2-phosphorylethylphosphonate transaminase; RXN-12010.c
EC numbers: 2.6.1; 2.6.1.-
Source identifiers: MetaCyc RXN-12010, ModelSEED rxn22312
MetaNetX MNXR117288
